RPS7A (SGD:S000005622)
Organism: Saccharomyces cerevisiae S288C
Type: Gene Ontology causal activity model

Annotated activities:
- RPS7A acts in cytoplasmic translation [PMID 9559554]
- RPS7A acts in ribosome biogenesis [PMID 16246728]
- RPS7A has structural constituent of ribosome [PMID 9559554]
Other statements:
- RPS7A (part of 90S preribosome) [PMID 12150911]
- RPS7A (part of cytosolic small ribosomal subunit) [PMID 9559554]
- RPS7A (part of small-subunit processome) [PMID 15590835]